Changes in extracellular matrix (ECM), focal adhesions, and integrin signaling in ADPKD
Extracellular matrix, integrins, and focal adhesion signaling in polycystic kidney disease. Yan Zhang, et al. Cell Signal. ;72:109646-109646. PMC7269823, F3

The functional loss of PC1-PC2 is thought to reduce intracellular Ca2+ homeostasis, lowering the activity of PDE1, a Ca2+ -dependent phosphodiesterase. Reduced PDE1 activity increases basal intracellular cAMP levels and causes a greater cAMP response to arginine vasopressin [, ]. Lower intracellular Ca2+ de-represses BRAF, a kinase upstream of the MEK/ERK pathway, leading to cAMP-dependent cell proliferation []. Cystic cells remain poorly differentiated and have abnormal expression of TGF-β and periostin, a matricellular protein involved in tissue repair []. TGF-β, the key cytokine for ECM production, causes overexpression of laminin −332 (with a concurrent reduction in laminin-511), proteoglycans, and collagen types I and II. Excessive ECM production contributes to interstitial fibrosis and cystogenesis [, , , ]. Periostin binding to αVβ3-integrins causes integrin bundling, formation of focal adhesions, and activation of focal adhesion kinase (FAK) []. Integrin activation stimulates integrin-linked kinase (ILK), a pseudokinase that is in a signaling complex with PINCH and α-Parvin. Periostin activation of the ILK-PINCH-Parvin complex and FAK stimulates pathways involved in tissue repair, including AKT/mTOR-dependent cell proliferation and survival, epithelial-mesenchymal transition (EMT), cytoskeletal rearrangement, and cell migration []. Periostin binding to αVβ3-integrin is also thought to release TGF-β from latent TGF-β binding protein 1 (LTBP1), and active TGF-β stimulates the SMAD pathway to increase ECM production and cause a further production of periostin, causing a feed-forward mechanism for renal fibrosis. Periostin has also been shown to activate lysyl oxidase, an enzyme that causes cross -linking of the collagen fibrils leading to fibrosis. Receptor tyrosine kinase (RTK); PINCH (particularly interesting new cysteine histidine-rich protein); Ras homology family member RhoA; Transforming growth factor-β (TGF-β) and its receptor (TGFβR).

Possible Homo sapiens genes, matched automatically to the figure's text: BRAF, RAF1, LTBP1, SMAD2, SMAD3, ILK, MTOR, RHOA
